Organism: Pseudomonas aeruginosa PAO1
Source: PAMDB

Metabolites:
Acetaldehyde; Acetyl-CoA; Aldehyde; Carbon dioxide; Formaldehyde; Formic acid; Glycolic acid; Glyoxylic acid; Hydrogen ion; Malonic semialdehyde; NAD; NADH

Pathway: Chloroalkane and chloroalkene degradation (pae00625)